Reaction: 3alpha,21-Dihydroxypregn-4-ene-20-one (MNXM166264) + NADP(+) (MNXM5) = 21-hydroxyprogesterone (MNXM730534) + NADPH (MNXM738702)
Not balanced or not checked.
Compounds:
- 3alpha,21-Dihydroxypregn-4-ene-20-one (MNXM166264; sabiorkM:28333)
- NADP(+) (MNXM5; chebi:58349), C21H25N7O17P3, charge -3, SMILES NC(=O)C1=CC=C[N+]([C@@H]2O[C@H](COP(=O)([O-])OP(=O)([O-])OC[C@H]3O[C@@H](N4C=NC5=C4N=CN=C5N)[C@H](OP(=O)([O-])[O-])[C@@H]3O)[C@@H](O)[C@H]2O)=C1
- 21-hydroxyprogesterone (MNXM730534; chebi:16973), C21H30O3, charge 0, SMILES C[C@]12CC[C@H]3[C@@H](CCC4=CC(=O)CC[C@@]43C)[C@@H]1CC[C@@H]2C(=O)CO
- NADPH (MNXM738702; chebi:57783), C21H26N7O17P3, charge -4, SMILES NC(=O)C1=CN([C@@H]2O[C@H](COP(=O)([O-])OP(=O)([O-])OC[C@H]3O[C@@H](N4C=NC5=C4N=CN=C5N)[C@H](OP(=O)([O-])[O-])[C@@H]3O)[C@@H](O)[C@H]2O)C=CC1

The same reaction in each source database:
- SABIO-RK: H+ + NADPH + 11-Deoxycorticosterone = NADP+ + 3alpha,21-Dihydroxypregn-4-ene-20-one

Names: 3(or 17)alpha-hydroxysteroid dehydrogenase
EC numbers: 1.1.1.209 (3(or 17)alpha-hydroxysteroid dehydrogenase)
Source identifiers: SABIO-RK 13074
MetaNetX MNXR131727
